MNXR200279: reaction in the MetaNetX namespace

Reaction: S-adenosyl-L-homocysteine + 3 CO2 + (3S,4R,6E)-3-hydroxy-4-methyloct-6-enoyl-[polyketide synthase SimG] + 4 NADP(+) + 4 CoA + 2 H2O = acetyl-CoA + 3 malonyl-CoA + S-adenosyl-L-methionine + polyketide synthase SimG + 6 H(+) + 4 NADPH
Mass and charge balanced.
Compounds:
- S-adenosyl-L-homocysteine (MNXM1102167; chebi:57856), C14H20N6O5S, charge 0, SMILES NC1=NC=NC2=C1N=CN2[C@@H]1O[C@H](CSCC[C@H]([NH3+])C(=O)[O-])[C@@H](O)[C@H]1O
- CO2 (MNXM13; chebi:16526), CO2, charge 0, SMILES O=C=O
- (3S,4R,6E)-3-hydroxy-4-methyloct-6-enoyl-[polyketide synthase SimG] (MNXM1563124; metacycM:SimG-Intermediate-I), C23H39N3O10PS*2, charge -1, SMILES [*]N[C@@H](COP(=O)([O-])OCC(C)(C)[C@@H](O)C(=O)NCCC(=O)NCCSC(=O)C[C@H](O)[C@H](C)C/C=C/C)C([*])=O
- NADP(+) (MNXM5; chebi:58349), C21H25N7O17P3, charge -3, SMILES NC(=O)C1=CC=C[N+]([C@@H]2O[C@H](COP(=O)([O-])OP(=O)([O-])OC[C@H]3O[C@@H](N4C=NC5=C4N=CN=C5N)[C@H](OP(=O)([O-])[O-])[C@@H]3O)[C@@H](O)[C@H]2O)=C1
- CoA (MNXM727276; chebi:57287), C21H32N7O16P3S, charge -4, SMILES CC(C)(COP(=O)([O-])OP(=O)([O-])OC[C@H]1O[C@@H](N2C=NC3=C2N=CN=C3N)[C@H](O)[C@@H]1OP(=O)([O-])[O-])[C@@H](O)C(=O)NCCC(=O)NCCS
- H2O (WATER; mnx:WATER), H2O, charge 0, SMILES [H]O[H]
- acetyl-CoA (MNXM1104266; chebi:57288), C23H34N7O17P3S, charge -4, SMILES CC(=O)SCCNC(=O)CCNC(=O)[C@H](O)C(C)(C)COP(=O)([O-])OP(=O)([O-])OC[C@H]1O[C@@H](N2C=NC3=C2N=CN=C3N)[C@H](O)[C@@H]1OP(=O)([O-])[O-]
- malonyl-CoA (MNXM1106093; chebi:57384), C24H33N7O19P3S, charge -5, SMILES CC(C)(COP(=O)([O-])OP(=O)([O-])OC[C@H]1O[C@@H](N2C=NC3=C2N=CN=C3N)[C@H](O)[C@@H]1OP(=O)([O-])[O-])[C@@H](O)C(=O)NCCC(=O)NCCSC(=O)CC(=O)[O-]
- S-adenosyl-L-methionine (MNXM1363767; chebi:59789), C15H23N6O5S, charge 1, SMILES C[S+](CC[C@H]([NH3+])C(=O)[O-])C[C@H]1O[C@@H](N2C=NC3=C2N=CN=C3N)[C@H](O)[C@@H]1O
- polyketide synthase SimG (MNXM1563125; metacycM:SimG-PKS), C14H25N3O8PS*2, charge -1, SMILES [*]N[C@@H](COP(=O)([O-])OCC(C)(C)[C@@H](O)C(=O)NCCC(=O)NCCS)C([*])=O
- H(+) (MNXM1; mnx:PROTON), H, charge 1, SMILES [H+]
- NADPH (MNXM738702; chebi:57783), C21H26N7O17P3, charge -4, SMILES NC(=O)C1=CN([C@@H]2O[C@H](COP(=O)([O-])OP(=O)([O-])OC[C@H]3O[C@@H](N4C=NC5=C4N=CN=C5N)[C@H](OP(=O)([O-])[O-])[C@@H]3O)[C@@H](O)[C@H]2O)C=CC1

The same reaction in each source database:
- MetaCyc RXN-23777: acetyl-CoA + 3 malonyl-CoA + S-adenosyl-L-methionine + polyketide synthase SimG + 4 NADPH + 6 H+ => (3S,4R,6E)-3-hydroxy-4-methyloct-6-enoyl-[polyketide synthase SimG] + 4 coenzyme A + 3 CO2 + 2 H2O + S-adenosyl-L-homocysteine + 4 NADP+
